Organism: Homo sapiens
EC: 2.3.3.1
Copies in the complex: 2

## Reactions catalysed
Acetyl-CoA + Water + Oxalacetic acid => Citric acid + Coenzyme A
Acetyl Coenzyme A + 2-Oxobutanedioate => Citrate

Enzyme or complex: Citrate synthase, mitochondrial (CS, UniProt O75390)